Pathway: UMP biosynthesis via de novo pathway
Organism: Paraburkholderia phymatum (strain DSM 17167 / CIP 108236 / LMG 21445 / STM815) (Burkholderia phymatum)

Class: Pyrimidine metabolism

Sub-pathway: orotate from (S)-dihydroorotate (quinone route)
Step 1 of 1: Dihydroorotate dehydrogenase (quinone), gene pyrD (Bphy_1664), UniProt B2JKL9, EC 1.3.5.2
  (S)-dihydroorotate + a quinone = orotate + a quinol [RHEA:30187]
  Cofactors: FMN
  Location: Cell membrane; Peripheral membrane protein
  Function: Catalyzes the conversion of dihydroorotate to orotate with quinone as electron acceptor.
  Evidence for the pathway: by sequence model
